TGFA: pathway-derived functional interactions
Reactome functional interaction network. Organism: Homo sapiens.

- TGFA acts on [catalysis, same complex, shared input] ERBB2, RPS27A, SPRY1, SPRY2, UBA52, UBB, UBC.
- TGFA acts on [catalysis] CSK, ERBB4, HRAS, KRAS, NRAS, PAG1, PXN.
- TGFA acts on and is acted on by [activation, catalysis, same complex, shared input] EGFR.
- TGFA acts on and is acted on by [catalysis] SRC.
- TGFA is acted on by [activation] AAMP, FAM83B, IL1RAP, IL1RL1, IL33, IRAK1, IRAK4, MYD88, TRAF6.
- TGFA is acted on by [catalysis] CSNK1D, PTPN3.
- TGFA is acted on by [expression control] TFAP2A, TP53.
- TGFA is functionally linked, without direction, to [same complex, same reaction] TRAPPC2B.
- TGFA is functionally linked, without direction, to [same complex, shared input] AAK1, ACTR2, ACTR3, AMPH, AP2A1, AP2A2, AP2B1, AP2M1, AP2S1, ARHGEF7, ARPC1A, ARPC2, ARPC3, ARPC4, ARPC5, BIN1, CBL, CDC42, CLTA, CLTB, CLTC, CLTCL1, CNIH1, CTTN, DNAJC6, DNM2, EPN1, EPN2, EPS15, EPS15L1, ERBB3, FCHO1, FCHO2, FNBP1, FNBP1L, GAB1, GAK, GAPVD1, GOLGA2, GORASP1, GRB2, HGS, HIP1, HIP1R, HSPA8, ITSN1, NECAP1, OCRL, PACSIN2, PIK3C2A, PIK3CA, PIK3R1, PLCG1, PTK2, PTPN11, RAB1A, RAB5A, REPS1, SAR1B, SEC13, SEC16A, SEC16B, SEC22B, SEC23A, SEC23IP, SEC24A, SEC24B, SEC24C, SEC24D, SEC31A, SGIP1, SH3GL2, SH3KBP1, SHC1, SNX9, SOS1, STAM, STAM2, SYNJ1, SYNJ2, TFG, TRAPPC1, TRAPPC10, TRAPPC2L, TRAPPC3, TRAPPC4, TRAPPC5, TRAPPC6A, TRAPPC6B, TRAPPC9, TRIP10, USO1, WASL.
- TGFA is functionally linked, without direction, to [same complex] REPS2.
- TGFA is functionally linked, without direction, to [same reaction] ELK1, SRF.
- TGFA is functionally linked, without direction, to [shared input] BET1, GOSR2, SCFD1, STX5.
- TGFA is inhibited by (-) [inhibition] LRIG1, PTPRK.